Relations of Homo sapiens DEF6 in PhosphoSitePlus, through Pathway Commons

DEF6 has its phosphorylation controlled by ITK [PMID 22829599].